Alternatively Activated Macrophages Revisited: New Insights into the Regulation of Immunity, Inflammation and Metabolic Function following Parasite Infection
Alternatively Activated Macrophages Revisited: New Insights into the Regulation of Immunity, Inflammation and Metabolic Function following Parasite Infection. Jessica C. Jang, et al. Curr Immunol Rev. ;9(3):147-156. PMC3998825, Figure 1

1. IL-4 and IL-13, upon binding to their common receptor IL-4Rα phosphorylate STAT6 to begin the induction of AAMac polarization. 2. IL-21 and IL-33 promote this signaling pathway. 3. STAT6 mediates expression of AAMac signature genes and activates other transcription factors such as PPARγ. 4. Helminths and chitin promote alternative activation via Jmjd3-mediated histone modification and expression of the transcription factor Irf4. 5. Adenosine promotes macrophage alternative activation through a C/EBPβ-dependent mechanism.

Candidate Homo sapiens genes, from OCR of the figure and alias matching: IL33, ST2, IL21R, IL13RA1, IRF4, KLF4, STAT6
